MNXR119715: reaction in the MetaNetX namespace

Reaction: UDP (MNXM1102128) + cytosylglucuronic acid (MNXM147458) = UDP-alpha-D-glucuronate (MNXM1104890) + cytosine (MNXM761)
Mass and charge balanced.
Compounds:
- UDP (MNXM1102128; chebi:58223), C9H11N2O12P2, charge -3, SMILES O=C1C=CN([C@@H]2O[C@H](COP(=O)([O-])OP(=O)([O-])[O-])[C@@H](O)[C@H]2O)C(=O)N1
- cytosylglucuronic acid (MNXM147458; chebi:132133), C10H13N3O7, charge 0, SMILES NC1=NC(=O)N([C@@H]2O[C@H](C(=O)O)[C@@H](O)[C@H](O)[C@H]2O)C=C1
- UDP-alpha-D-glucuronate (MNXM1104890; chebi:58052), C15H19N2O18P2, charge -3, SMILES O=C1C=CN([C@@H]2O[C@H](COP(=O)([O-])OP(=O)([O-])O[C@H]3O[C@H](C(=O)[O-])[C@@H](O)[C@H](O)[C@H]3O)[C@@H](O)[C@H]2O)C(=O)N1
- cytosine (MNXM761; chebi:16040), C4H5N3O, charge 0, SMILES NC1=NC(=O)NC=C1
EC numbers: 2.4.1

The same reaction in each source database:
- MetaCyc RXN-15927: UDP-alpha-D-glucuronate + cytosine => cytosyl-beta-D-glucuronate + UDP + H+
- ModelSEED rxn41538: UDPglucuronate + Cytosine = UDP + cytosyl-beta-D-glucuronate
